Compound: Prolyl-peptide
KEGG compound C02186

Properties:
  Formula: C7H11N2O3R

Cross-references:
  PubChem: 5257
  ChEBI: 8458
